dimethyl sulfoxide(out) + a menaquinol(in) = dimethyl sulfide(out) + a menaquinone(in) + H2O(out)
Rhea reaction RHEA:29207

Left side:
- dimethyl sulfoxide (outside): CHEBI:28262; formula C2H6OS, charge 0; SMILES CS(C)=O
- a menaquinol (inside): POLYMER:9539; formula C11H10O2(C5H8)n, charge (0)(0)n; polymer of CHEBI:18151
Right side:
- dimethyl sulfide (outside): CHEBI:17437; formula C2H6S, charge 0; SMILES CSC
- a menaquinone (inside): POLYMER:9537; formula C11H8O2(C5H8)n, charge (0)(0)n; polymer of CHEBI:16374
- H2O [water] (outside): CHEBI:15377; formula H2O, charge 0; SMILES O
Status: approved, transport across a membrane, chemically balanced.
Cross-references: EcoCyc DIMESULFREDUCT-RXN; MetaCyc DIMESULFREDUCT-RXN

Literature: PMID:11004177
